CCL16: pathway-derived functional interactions
Reactome functional interaction network. Organism: Homo sapiens.

- CCL16 is acted on by [expression control] HIF1A.
- CCL16 is functionally linked, without direction, to [same complex, shared input] CCR1, CCR2, CCR8, GNAI1, GNAI2, GNAI3, GNAT3, GNB1, GNG2.
- CCL16 is inhibited by (-) [inhibition] GPSM1, GPSM3.